# 5-Aminopentanoate
KEGG compound C00431
Also called: 5-Aminopentanoic acid; 5-Aminovaleric acid

[Properties]
- Formula: C5H11NO2
- Exact mass: 117.0790
- Mol weight: 117.15

[Reactions]
- 5-Aminopentanamide + H2O <=> 5-Aminopentanoate + Ammonia (R02273, EC 3.5.1.30)
- 5-Aminopentanoate + 2-Oxoglutarate <=> 5-Oxopentanoate + L-Glutamate (R02274, EC 2.6.1.48)
- 5-Acetamidopentanoate + H2O <=> Acetate + 5-Aminopentanoate (R02276, EC 3.5.1.63)
- 5-Aminopentanoate <=> D-Proline (R02825, EC 1.21.4.1, 1.4.1.12)
- 5-Aminopentanal + NAD+ + H2O <=> 5-Aminopentanoate + NADH + H+ (R12215, EC 1.2.1.19)

[Pathways]
- Lysine degradation (map00310)
- Arginine and proline metabolism (map00330)
- D-Amino acid metabolism (map00470)
- Metabolic pathways (map01100)
- Microbial metabolism in diverse environments (map01120)

[Modules]
- Lysine degradation, bacteria, L-lysine => succinate (M00956)
- Lysine degradation, bacteria, L-lysine => glutarate => succinate/acetyl-CoA (M00957)

[Classification]
- Lipids > FA  Fatty acyls > FA01 Fatty Acids and Conjugates > FA0110 Amino fatty acids

[Cross-references]
- CAS: 660-88-8
- PubChem: 3720
- ChEBI: 15887
- LIPIDMAPS: LMFA01100040
- PDB-CCD: DAV[PDBj] KFB[PDBj]
- J-GLOBAL: J38.132B
